wtap (ZFIN:ZDB-GENE-030131-5990)
GO-CAM causal activity model. Organism: Danio rerio.

Annotated activities:
- wtap acts causally upstream of or within regulation of apoptotic process [PMID 24407421]